A KEGG ortholog group

## Pathways
* Polycomb repressive complex (map03083)

## Diseases
* Primary microcephaly (H00269)

## Functional classification
* KEGG Orthology (KO) > Brite Hierarchies > Protein families: genetic information processing > Chromosome and associated proteins
* Chromosome and associated proteins > Eukaryotic type > Histone modification proteins > Polycomb repressive complex (PRC) and associated proteins > Canonical PRC1 (PRC1.2/1.4)

Name of this ortholog: polyhomeotic-like protein 1
KEGG ortholog K11456
Symbol: PHC1, EDR1

## Genes in model organisms
* Homo sapiens (human): PHC1
* Mus musculus (house mouse): Phc1
* Drosophila melanogaster (fruit fly): ph-p, ph-d
* Rattus norvegicus (rat): Phc1
* Danio rerio (zebrafish): phc1

## References
* Takihara Y et al. Targeted disruption of the mouse homologue of the Drosophila polyhomeotic gene leads to altered anteroposterior patterning and neural crest defects. Development 124:3673-82 (1997) PMID:9367423
